Regulon: IlvY regulon
Organism: Salmonella typhimurium LT2
Source: RegPrecise 3
Regulator type: Transcription factor
Regulation mode: repressor (activator)
Size: 2 genes in 2 operons
Method: comparative genomics reconstruction; positions are relative to the first gene's start codon
Biological process: Branched-chain amino acid biosynthesis
Effector: 2-Acetolactate
Regulator family: LysR
Regulator locus tag: STM3908
Regulog: IlvY - Enterobacteriales

Regulated operons:
Operon ilvY
  Sites: ATTGCGGAAATTGATAT at -70 (score 4.7); GTTGCGGTTTATGCAAC at -39 (score 4.8)
  ilvY (STM3908): transcriptional activator IlvY
Operon ilvC
  Sites: GTTGCATAAACCGCAAC at -141 (score 4.8); ATATCAATTTCCGCAAT at -110 (score 4.7)
  ilvC (STM3909): ketol-acid reductoisomerase
